Drivers of senescence and therapeutic opportunities in WS and HGPs
From old organisms to new molecules: integrative biology and therapeutic targets in accelerated human ageing. L. S. Cox, et al. Cell Mol Life Sci. 2007 Oct;64(19-20):2620-2641. PMC2773833, F3

Drivers of senescence and therapeutic opportunities in WS and HGPs. Drivers, factors leading to the accumulation of DNA damage, are boxed at the top of the diagram, with causative factors shown in red. All result in DNA damage if unchecked; however, several therapeutic or modulatory options are now available. Blocking pre-lamin A farnesylation with farnesyl transferase inhibitors (FTIs), or depleting lamin A using either morpholinos or RNAi leads to a significant reduction in aberrant morphological changes of the nucleus usually associated with HGPS, and a reduction in resultant DNA damage. Mouse cells and mice models of HGPS treated with FTIs show significant improvement in proliferation, and the entrie organism shows better bone structure and increased longevity. FTIs are already licensed for treatment of malaria and various cancers. Statins also reduce farnesylation and may prove useful in HGPS. Telomere attrition leading to signalling into the DNA damage pathway can be overcome in cell cultures by ectopically supplying telomerase, whilst the problems with DNA replication and cell proliferation resulting from loss of WRN can be overcome using a Holliday junction resolving enzyme, resolvase. As far as Signal transduction is concerned, during adipose differentiation, SRBEP1 binds and stimulates the PPARγ transcription factor; SREBP1 sequestration by progerin may prevent this in HGPS. Use of the PPARγ agonist pioglitazone has proven valuable in diminishing several aspects of lipodystrophy and metabolic syndrome in WS patients and may play an equally important role in the treatment of HGPS. Once DNA damage has occurred, through whatever route, there is still scope to modulate the response of the cell by inhibiting the stress signal transducing kinase p38 with the inhibitor SB203580, a drug already licensed for use in diabetes. Moving on to effectors; inhibition of the tumour suppressor p53 may not be ideal as it would be expected to lead to increase in cancer incidence; however, interfering with its downstream effector p21CDKN1 appears to reduce excess cell cycle exit and senescence in mouse models, without increasing cancer incidence. Gene deletion in people is not yet a viable option as in experimental animals, but RNAi may prove useful in this context. The flip side of preventing senescence using drugs is the possibility of causing senescence by design, with major benefits in cancer therapy. In particular, hyperactivating the p21CDKN1pathway through small-molecule drugs (e.g. nucleoside analogue CYC102) may prove a fruitful therapeutic route.

Possible Homo sapiens genes, matched automatically to the figure's text: BCL10, TERC, MICE, TF, ATR, ATM, BAX
